MNXR159498: Transport of LysPheIle, Extracellular

Reaction: PMF [side 1] + Lysyl-Phenylalanyl-Isoleucine [side 1] = PMF [side 2] + Lysyl-Phenylalanyl-Isoleucine [side 2]
Mass and charge balanced. Transport between compartments.
Compounds:
- PMF (MNXM01; mnx:PMF), H, charge 1, SMILES [H+]
- Lysyl-Phenylalanyl-Isoleucine (MNXM744786; biggM:lyspheile), C21H35N4O4, charge 1, SMILES CCC(C)[C@@H](NC(=O)[C@H](CC1=CC=CC=C1)NC(=O)[C@H](N)CCCC[NH3+])C(=O)O

The same reaction in each source database:
- BiGG LYSPHEILEt (Transport of LysPheIle, Extracellular): H+ [cytosol] + Lysyl-Phenylalanyl-Isoleucine [cytosol] = H+ [extracellular] + Lysyl-Phenylalanyl-Isoleucine [extracellular]
